Pathway figure: Stem cell pathways analysis for label-retaining cancer cell (LRCC)
Paper: Tumor-Initiating Label-Retaining Cancer Cells in Human Gastrointestinal Cancers Undergo Asymmetric Cell Division. Hong-Wu Xin, et al. Stem Cells. ;30(4):591-598. PMC3492937, Figure 5
Candidate Homo sapiens genes, from OCR of the figure and alias matching: WNT1, WNT6, FGF1, FGF4, BMP2, BMP4, BMP7, BMP1, FGFR1, DVL1, CSNK2A1, GSK3B, SMAD5, SMAD1, CTNNB1, TCF7, LEF1, NANOG, SOX2, KLF4, UTF1, CCND2, RB1, CXCL12, LGR5, DTX1, DTX2, MME, FOXN1, NEUROG2, CYP2C8, SOX17, KRT15

Caption: Stem cell pathways analysis for label-retaining cancer cell (LRCC). Using our gene expression data and the ingenuity pathway analysis platform, we show that LRCC upregulates known stem cells, pluripotency, and Wnt pathway genes and downregulates genes associated with gastrointestinal differentiation and apoptosis suggesting a stem cell gene expression profile. Abbreviations: AES, amino-terminal enhancer of split; AKT, v-akt murine thymoma viral oncogene homolog; BMP, bone morphogenetic protein; CCND, cyclin D; CSNK, casein kinase; CXCL, chemokine (C-X-C motif) ligand; CYP, cytochrome P450; DTX, deltex homolog; DVL, dishevelled; FGF, fibroblast growth factor; FOXN, fork-head box N; GSK, glycogen synthase kinase; KLF, Kruppel-like factor; KRT, keratin; LEF, lymphoid enhancer-binding factor; LGR, leucine-rich repeat containing G protein-coupled receptor; LIN28, lin-28 homolog; MEK-ERK, mitogen-activated protein kinase kinase-MAP kinase; MME, membrane metallo-endopeptidase; MYC, v-myc myelocytomatosis viral oncogene homolog; NANOG, nanog homeobox; NEUROG, neurogenin; NOGGIN, noggin; OCT, octamer-binding protein; RB, retinoblastoma; SMAD, mothers against DPP homolog; SOX, SRY (sex determining region Y)-box; TCF, T-cell specific transcription factor; UTF, undifferentiated embryonic cell transcription factor; WNT, Wingless-type MMTV integration site family.
